MNXR146047: phosphatidylinositol-4,5-bisphosphate 4-phosphatase

Reaction: 3 H(+) + a 1-phosphatidyl-1D-myo-inositol 4,5-bisphosphate + H2O = a 1-phosphatidyl-1D-myo-inositol 5-phosphate + phosphate
Mass and charge balanced.
EC numbers: 3.1.3.78 (phosphatidylinositol-4,5-bisphosphate 4-phosphatase)

The same reaction in each source database:
- MetaCyc RXN-9779: a 1-phosphatidyl-1D-myo-inositol 4,5-bisphosphate + H2O => a 1-phosphatidyl-1D-myo-inositol 5-phosphate + phosphate
